Organism: Homo sapiens

Regulation collected from pathway and interaction resources:
- FOXP3 (Forkhead box protein P3) regulates transcription of [this gene product] [HTRIdb; PMID 20554955]
- Binding partners, no direction known: HSP90AB1 [HINT, IntAct, Lit-BM-17; PMID 32707033, 22939624]; YWHAE [HINT, IntAct; PMID 32707033, 35271311, 36931259]

Intercellular roles and location: intracellular, receptor

Target: TESK2
Identifier: Q96S53
Protein name: Dual specificity testis-specific protein kinase 2